orotate
Type: small molecule
Organism: Homo sapiens
Identifier: CHEBI:30839

Curated causal relations that act on it:
1. DHODH (Dihydroorotate dehydrogenase (quinone), mitochondrial) up-regulates the quantity of orotate (small molecule) by chemical modification.
  Evidence (PMID 30449682; Homo sapiens): OXPHOS directly drives the respiration-coupled mitochondrial enzyme dihydroorotate dehydrogenase (DHODH) that converts dihydroorotate (DHO) to orotate in the de novo pyrimidine synthesis pathway
2. (S)-dihydroorotate (small molecule) up-regulates the quantity of orotate (small molecule) as its precursor.
  Evidence (PMID 30449682; Homo sapiens): OXPHOS directly drives the respiration-coupled mitochondrial enzyme dihydroorotate dehydrogenase (DHODH) that converts dihydroorotate (DHO) to orotate in the de novo pyrimidine synthesis pathway
3. UMPS (Uridine 5'-monophosphate synthase) down-regulates the quantity of orotate (small molecule) by chemical modification.
  Evidence (PMID 2912371; Homo sapiens): Uridine 5'-phosphate (UMP) synthase contains two sequential catalytic activities for the synthesis of orotidine 5'-phosphate (OMP) from orotate (EC 2.4.2.10, orotate phosphoribosyltransferase) and the decarboxylation of OMP to form UMP (EC 4.1.1.23, OMP decarboxylase).